Drug: Sabeluzole (USAN/INN)
KEGG drug D05780

[Properties]
* Formula: C22H26FN3O2S
* Exact mass: 415.1730
* Mol weight: 415.53

[Efficacy]
* Anticonvulsant, Antihypoxic

[Cross-references]
* CAS: 104383-17-7
* PubChem: 47207441
* ChEBI: 177731
* LigandBox: D05780
